Biosynthesis of Aeruginosin 865 in Nostoc sp. UIC 10630

Organism: Nostoc sp. UIC 10630 (NCBI taxon 2100146)
Biosynthetic class: NRPS, Type I (release by claisen condensation)
Locus: MN701094, positions 1-29573. Evidence linking the locus to the compound: Correlation of genomic and metabolomic data [doi:10.1021/acschembio.9b00993]
Annotation: completeness complete, quality questionable.

Compounds
- Aeruginosin 865: C41H64N6O14, 864.4481 Da; SMILES CCCCCC(=O)OC1CC2CC(C(=O)NCCCCN=C(N)N)N(C(=O)C(CC(C)C)NC(=O)C(O)CC3=CC=C(O)C=C3)C2CC1OC1OC(C(=O)O)C(O)C(O)C1O; structure evidence: Other (Compound isolation and structural elucidation ) [doi:10.1021/acschembio.9b00993]

Annotated genes
- aerA (QID92177.1): nonribosomal peptide synthetase
- aerB (QID92178.1): nonribosomal peptide synthetase
- aerD (QID92179.1): prephanate decarboxylase
- aerE (QID92180.1): cupin-domain containing protein
- aerF (QID92181.1): short-chain dehydrogenase/reductase
- aerG (QID92182.1): nonribosomal peptide synthetase
- orf7 (QID92183.1): fatty acid desaturase
- orf8 (QID92184.1): aldo/keto reductase family oxidoreductase
- orf9 (QID92185.1): bacterial extracellular solute-binding protein
- orf10 (QID92186.1): oxygenase
- orf11 (QID92187.1): dolichyl-phosphate-mannose-protein
- orf12 (QID92188.1): GtrA-like protein
- orf13 (QID92189.1): hypothetical protein
- orf14 (QID92190.1): membrane-bound O-acyltransferase

References: doi:10.1021/acschembio.9b00993